A drug

Properties:
- Formula: C31H44N2O5S
- Exact mass: 556.2971
- Mol weight: 556.76

Efficacy:
- Antiarrhythmic

Targets:
- CACNA1-L
- KCND3
- KCNH2
- KCNQ1
- KCNJ3
- KCNJ5
- ADRA1
- ADRB1

Pathways of the targets:
- MAPK signaling pathway (hsa04010)
- Calcium signaling pathway (hsa04020)
- Cardiac muscle contraction (hsa04260)
- Adrenergic signaling in cardiomyocytes (hsa04261)
- Vascular smooth muscle contraction (hsa04270)

Metabolism:
- Enzyme: CYP3A

Interactions:
- CYP inhibition: CYP3A, CYP2D6
- Transporter inhibition: ABCB1

Class:
- Cardiovascular agent
- DG01575  Calcium channel blocker
- DG01496  Calcium channel L type blocker
- DG01456  Adrenergic receptor agonist
- DG01653  Antiarrhythmics
- DG01648  Class III antiarrhythmic agent
- Metabolizing enzyme substrate
- DG01633  CYP3A/CYP3A4 substrate
- Metabolizing enzyme inhibitor
- DG01645  CYP2D6 inhibitor
- DG02852  CYP3A/CYP3A4 inhibitor
- Transporter inhibitor
- DG01622  ABCB1 inhibitor

The drug described above: Dronedarone (INN)
KEGG drug D02537

Classification:
- Anatomical Therapeutic Chemical (ATC) classification > C CARDIOVASCULAR SYSTEM > C01 CARDIAC THERAPY > C01B ANTIARRHYTHMICS, CLASS I AND III > C01BD Antiarrhythmics, class III > C01BD07 Dronedarone
- Drug groups > Cardiovascular agent > DG01575  Calcium channel blocker > DG01496  Calcium channel L type blocker > DG00207  Dronedarone
- Drug groups > Cardiovascular agent > DG01456  Adrenergic receptor agonist > DG00207  Dronedarone
- Drug groups > Cardiovascular agent > DG01653  Antiarrhythmics > DG01648  Class III antiarrhythmic agent > DG00207  Dronedarone
- Drug groups > Metabolizing enzyme substrate > DG01633  CYP3A/CYP3A4 substrate > DG00207  Dronedarone
- Drug groups > Metabolizing enzyme inhibitor > DG01645  CYP2D6 inhibitor > DG00207  Dronedarone
- Drug groups > Metabolizing enzyme inhibitor > DG02852  CYP3A/CYP3A4 inhibitor > DG00207  Dronedarone
- Drug groups > Transporter inhibitor > DG01622  ABCB1 inhibitor > DG00207  Dronedarone
- Target-based classification of drugs > G Protein-coupled receptors > Rhodopsin family > Adrenaline > ADRA1
- Target-based classification of drugs > G Protein-coupled receptors > Rhodopsin family > Adrenaline > ADRB1
- Target-based classification of drugs > Ion channels > Voltage-gated ion channels > Calcium channels > CACNA1-L
- Target-based classification of drugs > Ion channels > Voltage-gated ion channels > Potassium channels > KCND3
- Target-based classification of drugs > Ion channels > Voltage-gated ion channels > Potassium channels > KCNH2
- Target-based classification of drugs > Ion channels > Voltage-gated ion channels > Potassium channels > KCNQ1
- Target-based classification of drugs > Ion channels > Voltage-gated ion channels > Inward rectifier channels (Kir) > KCNJ3
- Target-based classification of drugs > Ion channels > Voltage-gated ion channels > Inward rectifier channels (Kir) > KCNJ5
- Drug metabolizing enzymes and transporters [br08309.html] > Drug metabolizing enzymes
- Drug metabolizing enzymes and transporters [br08309.html] > Drug transporters

Comment:
- Amiodarone derivative
- ATC code: C01BD07
- Chemical structure group: DG00207
- Product (DG00207): D03914<US>

Cross-references:
- CAS: 141626-36-0
- PubChem: 17396708
- ChEBI: 50659
- LigandBox: D02537
- J-GLOBAL: J631.227F
